A compound

Properties
  Formula: C10H13N4O9P
  Exact mass: 364.0420
  Mol weight: 364.21

Reactions
  IMP + NAD+ + H2O <=> this compound + NADH + H+ (R01130, EC 1.1.1.205)
  ATP + this compound + Ammonia <=> AMP + Diphosphate + GMP (R01230, EC 6.3.5.2)
  ATP + this compound + L-Glutamine + H2O <=> AMP + Diphosphate + GMP + L-Glutamate (R01231, EC 6.3.5.2)
  this compound + Diphosphate <=> Xanthine + 5-Phospho-alpha-D-ribose 1-diphosphate (R02142, EC 2.4.2.22, 2.4.2.8)
  this compound + H2O <=> Xanthosine + Orthophosphate (R02719, EC 3.1.3.5)
  XTP + H2O <=> this compound + Diphosphate (R02720, EC 3.6.1.66, 3.6.1.-)
  P1,P4-Bis(5'-xanthosyl) tetraphosphate + H2O <=> XTP + this compound (R02805, EC 3.6.1.17)

Pathways
  Purine metabolism (map00230)
  Biosynthesis of plant secondary metabolites (map01060)
  Biosynthesis of alkaloids derived from histidine and purine (map01065)
  Metabolic pathways (map01100)
  Biosynthesis of secondary metabolites (map01110)
  Nucleotide metabolism (map01232)

Modules
  Guanine ribonucleotide biosynthesis, IMP => GDP,GTP (M00050)

Classification
  Phytochemical compounds > Alkaloids > Others > Purine alkaloids

Name of this compound: Xanthosine 5'-phosphate
KEGG compound C00655
Also called: Xanthylic acid; XMP; (9-D-Ribosylxanthine)-5'-phosphate

Cross-references
  CAS: 523-98-8
  PubChem: 3925
  ChEBI: 15652
  KNApSAcK: C00007396
  PDB-CCD: HYJ[PDBj] XMP[PDBj]
  J-GLOBAL: J29.066A
